2-trifluoromethyl-2'-methoxychalone
Homo sapiens, Comparative Toxicogenomics Database, MeSH C561055

2-trifluoromethyl-2'-methoxychalone results in increased expression of mRNA:
- GCLM, HMOX1, NQO1 (PMID 21539383)
